Pathway figure: Summary of key components contributing to RS formation in rice
Paper: Balancing the double‐edged sword effect of increased resistant starch content and its impact on rice texture: its genetics and molecular physiological mechanisms. Sabiha Parween, et al. Plant Biotechnol J. 2020 Aug;18(8):1763-1777. PMC7336377, Figure 6

Caption: Summary of key components contributing to RS formation in rice. Genes identified either in genome‐wide association studies or targeted association studies were highlighted in the pathway overview, its loci coloured in red. The central hubs identified from gene regulatory networks from differentially expressed genes (loci) were coloured in green. The central hub metabolites and DF components found in medium resistant starch and low resistant starch were highlighted as circles and square, respectively.
